Organism: Cyanothece sp. PCC 7425
Source: RegPrecise 3
Regulator type: Transcription factor
Regulation mode: repressor
Size: 3 genes in 2 operons
Method: comparative genomics reconstruction; positions are relative to the first gene's start codon

Regulated operons:
Operon groEL2
  Site: TTAGCACTC-(9)-GAGTGCTAA at -139 (score 10.2)
  groEL2 (Cyan7425_2334): Heat shock protein 60 family chaperone GroEL
Operon groES-groEL
  Site: TTAGCACTC-(9)-GAGTGCTAA at -123 (score 10.2)
  groES (Cyan7425_5138): Heat shock protein 60 family co-chaperone GroES
  groEL (Cyan7425_5137): Heat shock protein 60 family chaperone GroEL

Regulon: HrcA regulon
Biological process: Heat shock response
Effector: Heat shock
Regulator family: HrcA
Regulator locus tag: Cyan7425_5123
Regulog: HrcA - Cyanobacteria
